MICOS10: pathway-derived functional interactions
Reactome functional interaction network. Organism: Homo sapiens.

MICOS10 is functionally linked, without direction, to [same complex, shared input] APOO, APOOL, CHCHD3, CHCHD6, DNAJC11, HSPA9, IMMT, MICOS13, MTX1, MTX2, SAMM50, TMEM11.